# ATRX (ATRX chromatin remodeler)

Organism: Homo sapiens
Source: CollecTRI
Content: signed transcription factor to target gene interactions collected from curated and text-mined resources

Repressed targets (2):
- GATA4 (GATA binding protein 4): SIGNOR; PMID 22021382
- HBA2 (hemoglobin subunit alpha 2): ExTRI, TRRUST; PMID 7697714

Targets with no sign in the literature, counted as activated by default (3):
- ATRX (ATRX chromatin remodeler): ExTRI; PMID 22240898
- EPPIN (epididymal peptidase inhibitor): ExTRI; PMID 21427128
- H3-3A (H3.3 histone A): ExTRI; PMID 22976303
